Smpd4: innate immunity interactions
Curated in InnateDB. Organism: Mus musculus.

Eed physically associates with Smpd4 (physical association). coimmunoprecipitation, stem cell, embryo, PMID 24457600